Organism: Pseudomonas aeruginosa LESB58
EC: 6.3.4.4
Copies in the complex: 2

Function
Plays an important role in the de novo pathway of purine nucleotide biosynthesis. Catalyzes the first committed step in the biosynthesis of AMP from IMP.

Reactions catalysed
Guanosine triphosphate + Inosinic acid + L-Aspartic acid => Guanosine diphosphate + Phosphate + Adenylsuccinic acid
Inosinic acid + L-Aspartic acid + Guanosine triphosphate => Guanosine diphosphate + Phosphate + 2 Hydrogen Ion + N(6)-(1,2-dicarboxyethyl)AMP

Enzyme or complex: adenylosuccinate synthase (Adenylosuccinate synthetase, purA, UniProt B7V201)